Organism: Homo sapiens
Source: DisGeNet, disease

Members (2):
ADRB2, OPRM1

Category: HIV-1-Associated Cognitive Motor Complex